Protein: Klf5 (Kruppel-like transcription factor 5)
Species: Mus musculus
Database: PhosphoSitePlus regulatory sites
Protein type: C2H2-type zinc finger protein; DNA-binding; Transcription factor
UniProt: Q9Z0Z7

Modified sites with a known effect (2):
- K151 sumoylation: RPCVTQIkTEPVTIF | function: intracellular localization | process: carcinogenesis, induced; cell growth, induced | PMID 18782761
- K202 sumoylation: EVNNIFIkQELPIPD | function: intracellular localization | process: carcinogenesis, induced; cell growth, induced | PMID 18782761
